Organism: Pseudomonas aeruginosa PAO1
Location: Cytoplasmic Membrane
General function: alginic acid biosynthetic process, alginic acid biosynthetic process, response to stimulus
Specific function: transferase activity, transferring glycosyl groups

Protein: alginate biosynthesis protein Alg8 (alg8, PA3541)